Vamp2 (vesicle-associated membrane protein 2)
Mus musculus, PhosphoSitePlus regulatory sites

Protein type: Membrane protein, integral; Motility/polarity/chemotaxis; Vesicle
UniProt: P63044

Modified sites with a known effect (1):
- T35 phosphorylation: SNRRLQQtQAQVDEV | domain Synaptobrevin | function: molecular association, regulation | protein binding: ATM (induced) | note: complex of ATM, VAMP2, ATR and SYN1 | PMID 19962314
